Regulation of DNA repair enabled by slx4ip Drer
GO-CAM causal activity model. Organism: Danio rerio.
Gene products: slx4ip

Activities:
1. activity of slx4ip [PMID 40383148]
   is causally upstream of or within regulation of DNA repair [PMID 40383148]